probable acyl-CoA dehydrogenase (PA5187)

Organism: Pseudomonas aeruginosa PAO1
Location: Cytoplasmic
General function: oxidation-reduction process, metabolic process
Specific function: oxidoreductase activity, acting on the CH-CH group of donors, acyl-CoA dehydrogenase activity, flavin adenine dinucleotide binding

Reactions:
a 2,3,4-saturated fatty acyl CoA + an oxidized electron-transfer flavoprotein + H + => a trans-2-enoyl-CoA + a reduced electron-transfer flavoprotein
a 2,3,4-saturated fatty acyl CoA + an oxidized electron-transfer flavoprotein + H+ => a trans-2-enoyl-CoA + a reduced electron-transfer flavoprotein

Gene Ontology:
Function: oxidoreductase activity, acting on the CH-CH group of donors; acyl-CoA dehydrogenase activity; flavin adenine dinucleotide binding
Process: oxidation-reduction process; metabolic process